L-proline biosynthesis II (from arginine)

Organisms with evidence: Tetrahymena pyriformis
Source: MetaCyc
The source copy stores no step order; order and directions below are inferred from shared metabolites.

Reaction steps:
1. L-arginine + 2 H2O + 2 H+ => L-ornithine + CO2 + 2 ammonium (EC 3.5.3.M1; RXN-21710)
   enzyme: arginine dihydrolase, gene not recorded
2. L-ornithine => L-proline + ammonium (EC 4.3.1.12; ORNITHINE-CYCLODEAMINASE-RXN)
   enzyme: ornithine cyclodeaminase [Agrobacterium tumefaciens], encoded by arcB (Atu6016); cofactors: NAD+; activated by L-arginine; located in cytosol
   enzyme: ornithine cyclodeaminase [Clostridium sporogenes], encoded by arcB (J7SH14); cofactors: NAD+; inhibited by oxygen, iodoacetate

Genes (1): arcB

Identifier: PWY-4981
Pathway class: L-proline Biosynthesis
Expected taxonomic range: Archaea; Bacteria
References: PMID 3109911, 6075416

Summary:
This proline biosynthetic pathway was described in Tetrahymena pyriformis [PMID 6075416]. In this pathway, proline is formed from arginine through the intermediates L-citrulline, L-ornithine, and L-glutamate-5-semialdehyde. All the enzymes participating in the pathway have been purified and partially characterized by the authors.

The enzyme catalyzing the step leading from citrulline to ornithine was described as citrulline hydrolase, or citrullinase, and subsequently given the EC number 3.5.1.20. The action of this enzyme was described as "the reverse of the ornithine transcarbamylase reaction". More recent knowledge about citrulline metabolism, though, suggests that it was possible that the enzyme catalyzing this step was indeed ornithine carbamoyltransferase (OTC) (EC number 2.1.3.3), as two forms of this enzyme are known: an anabolic form, which catalyzes the conversion of ornithine to citrulline, and a catabolic form, which catalyzes the conversion of citrulline to ornithine [PMID 3109911]. Thus it is possible that the enzyme described was a catabolic form of OTC. We have decided to include both of the enzymes in this pathway until further research is conducted.
